Organism: Mus musculus

Ligands in cell-cell communication lists:
- Fgg (Fibrinogen gamma chain): listed by Baccin 2020; ecm ligand; curators' verdict: correct; PMID 16988024

Receptor: Itgx+Itgb2